SynGO synapse annotation of Arhgap44
Organism: Rattus norvegicus
Type: Gene Ontology causal activity model
Rationale: Fig.1F The authors do not mention the postsynaptic density themselves. However, PSD localization is observed by the annotator and referenced to this paper by other authors too (f.i. pmid:26969129) 11/12/2017 Pim - The authors mention interaction with Shank3 (a known constituent of the PSD) and to act on AMPAR recycling. This strengthens the claim on postsynaptic localization.. Experimental description: EM: "Brains from male Sprague Dawley rats were dissected and fixed by immersion with PBS containing 4% PFA and 0.5% glutaraldehyde for 24 h at 4°C...." IP: ", Coimmunoprecipitation experiment performed in brain lysate prepared from E18.5 mice, .,..." Annotation made on rat species based on the immuno-EM data.

Annotated activities:
1. activity of Arhgap44 [direct assay, electron microscopy, immunodetection assay: PMID 23739967]
   occurs in: postsynaptic density (part of glutamatergic synapse (part of hippocampal formation)) [PMID 23739967]

Gene products: Arhgap44